# cannabidiolic acid synthase
KEGG ortholog K20502
Symbol: CBDAS
EC: 1.21.3.8

Reactions catalysed:
  Cannabigerolate + Oxygen <=> Cannabidiolic acid + Hydrogen peroxide (R10160)

Pathways:
  Biosynthesis of various plant secondary metabolites (map00999)
  Metabolic pathways (map01100)
  Biosynthesis of secondary metabolites (map01110)

Modules:
  Cannabidiol biosynthesis, malonyl-CoA => cannabidiol/dronabinol (M00894)

Functional classification:
  Enzymes > 1. Oxidoreductases > 1.21  Catalysing the reaction X-H + Y-H = X-Y > 1.21.3  With oxygen as acceptor > 1.21.3.8  cannabidiolic acid synthase

References:
  Taura F et al. Cannabidiolic-acid synthase, the chemotype-determining enzyme in the fiber-type Cannabis sativa. FEBS Lett 581:2929-34 (2007) doi:10.1016/j.febslet.2007.05.043
